Organism: Sulfurisphaera tokodaii (strain DSM 16993 / JCM 10545 / NBRC 100140 / 7) (Sulfolobus tokodaii)

Member: Diphthine synthase, gene dphB (STK_12780), UniProt Q971V1, EC 2.1.1.98
  2-[(3S)-amino-3-carboxypropyl]-L-histidyl-[translation elongation factor 2] + 3 S-adenosyl-L-methionine = diphthine-[translation elongation factor 2] + 3 S-adenosyl-L-homocysteine + 3 H(+) [RHEA:36415]
  Evidence for the pathway: by sequence model

Pathway: peptidyl-diphthamide biosynthesis (protein modification) in Sulfurisphaera tokodaii (strain DSM 16993 / JCM 10545 / NBRC 100140 / 7) (Sulfolobus tokodaii).
